Leipold1995_ThrombinFormation-inhibitors (BioModels MODEL1109150001)

Publication: PMID 7592704

Compartments: compartment (size 1)

Species
- IX: symbol species_1; initial 90
- TF_VIIa: symbol species_2; initial 0.0043
- TF_VIIa_IX: symbol species_3; initial 0
- IXa: symbol species_4; initial 0
- TF_VIIa_X: symbol species_5; initial 0
- X: symbol species_6; initial 170
- Xa: symbol species_7; initial 0
- VIII: symbol species_8; initial 0.7
- VIII_IXa: symbol species_9; initial 0
- VIIIa(Xa): symbol species_10; initial 0
- VIIIa(Xa)_IXa: symbol species_11; initial 0
- VIIIa(IIa): symbol species_12; initial 0
- VIIIa(IIa)_IXa: symbol species_13; initial 0
- VIIIa(Xa)_IXa_X: symbol species_14; initial 0
- VIIIa(IIa)_IXa_X: symbol species_15; initial 0
- VIII*: symbol species_16; initial 0
- VIIIa(Xa)*: symbol species_17; initial 0
- VIIIa(IIa)*: symbol species_18; initial 0
- V: symbol species_19; initial 20
- Xa_V: symbol species_20; initial 0
- Va: symbol species_21; initial 0
- Xa_VIII: symbol species_22; initial 0
- Va_Xa: symbol species_23; initial 0
- II: symbol species_24; initial 1400
- Va_Xa_II: symbol species_25; initial 0
- Va_Xa_mIIa: symbol species_26; initial 0
- mIIa: symbol species_27; initial 0
- IIa: symbol species_28; initial 0
- mIIa_V: symbol species_29; initial 0
- Va(IIa): symbol species_30; initial 0
- mIIa_VIII: symbol species_31; initial 0
- IIa_V: symbol species_32; initial 0
- IIa_VIII: symbol species_33; initial 0

Reactions
1. TF_VIIa-IX binding: TF_VIIa + IX <=> TF_VIIa_IX
   rate = compartment_1 * (parameter_1 * species_2 * species_1 - parameter_2 * species_3)
2. TF_VIIa-IX activation: TF_VIIa_IX => TF_VIIa + IXa
   rate = compartment_1 * parameter_3 * species_3
3. TF_VIIa-X binding: TF_VIIa + X <=> TF_VIIa_X
   rate = compartment_1 * (parameter_4 * species_2 * species_6 - parameter_5 * species_5)
4. TF_VIIa-X activation: TF_VIIa_X => TF_VIIa + Xa
   rate = compartment_1 * parameter_6 * species_5
5. VIII-IXa binding: VIII + IXa <=> VIII_IXa
   rate = compartment_1 * (parameter_7 * species_8 * species_4 - parameter_8 * species_9)
6. VIIIa(Xa)-IXa binding: VIIIa(Xa) + IXa <=> VIIIa(Xa)_IXa
   rate = compartment_1 * (parameter_9 * species_10 * species_4 - parameter_10 * species_11)
7. VIIIa(IIa)-IXa binding: VIIIa(IIa) + IXa <=> VIIIa(IIa)_IXa
   rate = compartment_1 * (parameter_9 * species_12 * species_4 - parameter_10 * species_13)
8. VIIIa(Xa)_IXa-X binding: VIIIa(Xa)_IXa + X <=> VIIIa(Xa)_IXa_X
   rate = compartment_1 * (parameter_11 * species_11 * species_6 - parameter_12 * species_14)
9. VIIIa(Xa)_IXa-X activation: VIIIa(Xa)_IXa_X => VIIIa(Xa)_IXa + Xa
   rate = compartment_1 * parameter_13 * species_14
10. VIIIa(IIa)_IXa-X binding: VIIIa(IIa)_IXa + X <=> VIIIa(IIa)_IXa_X
   rate = compartment_1 * (parameter_11 * species_13 * species_6 - parameter_12 * species_15)
11. VIIIa(IIa)_IXa-X activation: VIIIa(IIa)_IXa_X => VIIIa(IIa)_IXa + Xa
   rate = compartment_1 * parameter_14 * species_15
12. VIII_IXa inactivation: VIII_IXa => VIII* + IXa
   rate = compartment_1 * parameter_15 * species_9
13. VIIIa(Xa)_IXa inactivation: VIIIa(Xa)_IXa => VIIIa(Xa)* + IXa
   rate = compartment_1 * parameter_16 * species_11
14. VIIIa(IIa)_IXa inactivation: VIIIa(IIa)_IXa => VIIIa(IIa)* + IXa
   rate = compartment_1 * parameter_16 * species_13
15. VIIIa(Xa) inactivation: VIIIa(Xa) => VIIIa(Xa)*
   rate = compartment_1 * parameter_17 * species_10
16. VIIIa(IIa) inactivation: VIIIa(IIa) => VIIIa(IIa)*
   rate = compartment_1 * parameter_18 * species_12
17. Xa-V binding: Xa + V <=> Xa_V
   rate = compartment_1 * (parameter_19 * species_7 * species_19 - parameter_20 * species_20)
18. Xa-V activation: Xa_V => Xa + Va
   rate = compartment_1 * parameter_21 * species_20
19. Xa-VIII binding: Xa + VIII <=> Xa_VIII
   rate = compartment_1 * (parameter_22 * species_7 * species_8 - parameter_23 * species_22)
20. Xa-VIII activation: Xa_VIII => Xa + VIIIa(Xa)
   rate = compartment_1 * parameter_24 * species_22
21. Va-Xa binding: Va + Xa <=> Va_Xa
   rate = compartment_1 * (parameter_25 * species_21 * species_7 - parameter_26 * species_23)
22. Va_Xa-II binding: Va_Xa + II <=> Va_Xa_II
   rate = compartment_1 * (parameter_27 * species_23 * species_24 - parameter_28 * species_25)
23. Va_Xa-mIIa binding: Va_Xa + mIIa <=> Va_Xa_mIIa
   rate = compartment_1 * (parameter_30 * species_23 * species_27 - parameter_31 * species_26)
24. Va_Xa_II meizothrombin conversion: Va_Xa_II => Va_Xa_mIIa
   rate = compartment_1 * parameter_29 * species_25
25. Va_Xa_mIIa thrombin conversion: Va_Xa_mIIa => Va_Xa + IIa
   rate = compartment_1 * parameter_32 * species_26
26. mIIa-V binding: mIIa + V <=> mIIa_V
   rate = compartment_1 * (parameter_33 * species_27 * species_19 - parameter_34 * species_29)
27. mIIa-V activation: mIIa_V => mIIa + Va(IIa)
   rate = compartment_1 * parameter_35 * species_29
28. mIIa-VIII binding: mIIa + VIII <=> mIIa_VIII
   rate = compartment_1 * (parameter_36 * species_27 * species_8 - parameter_36 * species_31)
29. mIIa-VIII activation: mIIa_VIII => mIIa + VIIIa(IIa)
   rate = compartment_1 * parameter_38 * species_31
30. IIa-V binding: IIa + V <=> IIa_V
   rate = compartment_1 * (parameter_39 * species_28 * species_19 - parameter_40 * species_32)
31. IIa-V activation: IIa_V => IIa + Va(IIa)
   rate = compartment_1 * parameter_41 * species_32
32. IIa-VIII binding: IIa + VIII <=> IIa_VIII
   rate = compartment_1 * (parameter_42 * species_28 * species_8 - parameter_43 * species_33)
33. IIa-VIII activation: IIa_VIII => IIa + VIIIa(IIa)
   rate = compartment_1 * parameter_44 * species_33

Parameters
parameter_1 (k1) = 0.1; parameter_2 (k2) = 2.2; parameter_3 (k3) = 0.47; parameter_4 (k4) = 0.1; parameter_5 (k5) = 5.5; parameter_6 (k6) = 1.4; parameter_7 (k7) = 0.1; parameter_8 (k8) = 0.4; parameter_9 (k9) = 0.1; parameter_10 (k10) = 0.17; parameter_11 (k11) = 0.1; parameter_12 (k12) = 19
parameter_13 (k13) = 17; parameter_14 (k14) = 29; parameter_15 (k15) = 0.00021; parameter_16 (k16) = 8e-05; parameter_17 (k17) = 0.00022; parameter_18 (k18) = 0.0011; parameter_19 (k19) = 0.1; parameter_20 (k20) = 1; parameter_21 (k21) = 0.043; parameter_22 (k22) = 0.1; parameter_23 (k23) = 2.1; parameter_24 (k24) = 0.023
parameter_25 (k25) = 1; parameter_26 (k26) = 1; parameter_27 (k27) = 0.1; parameter_28 (k28) = 46; parameter_29 (k29) = 13; parameter_30 (k30) = 0.1; parameter_31 (k31) = 66; parameter_32 (k32) = 15; parameter_33 (k33) = 0.1; parameter_34 (k34) = 7.2; parameter_35 (k35) = 1.3; parameter_36 (k36) = 0.1
parameter_37 (k37) = 15; parameter_38 (k38) = 0.9; parameter_39 (k39) = 0.1; parameter_40 (k40) = 7.2; parameter_41 (k41) = 0.26; parameter_42 (k42) = 0.1; parameter_43 (k43) = 15; parameter_44 (k44) = 0.9; parameter_45 (time_80%Thrombin) = 0; parameter_46 (totalThrombin) = 1400

Initial assignments
- species_24 = parameter_46